Caprin1 mouse PMID:20861386
GO-CAM causal activity model. Organism: Mus musculus.
Gene products: Caprin1

Activities:
1. activity of Caprin1 [mutant phenotype: PMID 20861386]
   occurs in: dendrite [PMID 20861386]
   is causally upstream of or within intracellular mRNA localization [mutant phenotype: PMID 20861386]
2. activity of Caprin1 [mutant phenotype: PMID 20861386]
   is causally upstream of or within generation of neurons [mutant phenotype: PMID 20861386]
3. activity of Caprin1 [mutant phenotype: PMID 20861386]
   is causally upstream of or within synapse assembly [mutant phenotype: PMID 20861386]
4. activity of Caprin1 [mutant phenotype: PMID 20861386]
   is causally upstream of or within synapse organization [mutant phenotype: PMID 20861386]
5. activity of Caprin1 [mutant phenotype: PMID 20861386]
   is causally upstream of or within nervous system development [mutant phenotype: PMID 20861386]